Olfr766-ps1 (MGI:MGI:3030600)
GO-CAM causal activity model. Organism: Mus musculus.

Annotated activities:
- Or6c63-ps1 acts causally upstream of or within G protein-coupled receptor signaling pathway [sequence alignment: PMID 14611657]
- Or6c63-ps1 acts causally upstream of or within sensory perception of smell [sequence alignment: PMID 14611657]
- Or6c63-ps1 has olfactory receptor activity [sequence alignment: PMID 14611657]
Other statements:
- Or6c63-ps1 (located in membrane) [sequence alignment: PMID 14611657]